mdka (ZFIN:ZDB-GENE-990621-1)
GO-CAM causal activity model. Organism: Danio rerio.

Annotated activities:
- mdka acts causally upstream of or within sensory epithelium regeneration [mutant phenotype: PMID 25803551]
- mdka acts causally upstream of or within regulation of cell cycle [mutant phenotype: PMID 23111152]
- mdka acts causally upstream of or within neural tube formation [mutant phenotype: PMID 15833916]